Increase, Plasma vitellogenin concentrations leads to Increase, Renal pathology due to VTG deposition
Key event relationship 254, AOP-Wiki
Upstream event: Increase, Plasma vitellogenin concentrations
Downstream event: Increase, Renal pathology due to VTG deposition

Part of:
- Estrogen receptor agonism leading to reproductive dysfunction (AOP 29)
- Estrogen receptor agonism leading to reduced survival and population growth due to renal failure (AOP 536)

Biological plausibility:
Original text - unknown contribution
High level of biological plausibility in fish.
Added by C. Baettig on June 24, 2024
When large quantities of VTG are circulating hyalin material can accumulate in the kidneys which can cause significant pathology (Folmar et al., 2001; Herman & Kincaid, 1988; Palace et al., 2002). Additionally, eosinophilic material is known to accumulate in kidney tubules and has been proposed to be due to high circulating VTG (Hahlbeck et al., 2004). Similarly, cilia proliferation observed in renal tubules is assumed to be related to increased absorption of circulating vitellogenin (Zha et al., 2008).

Empirical evidence:
Original text - unknown contribution
Laboratory in vivo aquatic exposures of fish (fathead minnow) to 17alpha-ethinylestradiol led to renal pathology within 16 weeks, concomitant with macroscopic evidence of osmoregulatory dysfunction and morbidity (Laenge et al., 2001).
Added by C. Baettig on June 24, 2024
- Male summer flounder injected with 17β-estradiol (E2) had increased levels of circulating VTG. The accumulation of VTG resulted in obstruction or rupture of renal glomeruli (Folmar et al., 2001).
- Male rare minnow exposed to 17α-ethinylestradiol (EE2) and 4-nonylphenol (NP) had significantly increased plasma VTG concentrations, as did females after EE2 exposure. This resulted in hemorrhages in male kidney tubules, hypertrophy of tubular epithelia, and accumulated eosinophilic material in renal tissue (Zha et al., 2007).
- Elevated levels of VTG and kidney hypertrophy in juvenile three-spined sticklebacks was observed after exposure to E2 and EE2 (Hahlbeck et al., 2004).
- Male fathead minnows experimentally exposed to EE2 within a whole lake experiment showed 9000-fold higher VTG concentrations than fish captured from the same lake prior to the EE2 additions. Edema in the interstitium between kidney tubules and eosinophilic deposits in the kidney tubule lumen were also observed in the EE2-exposed male fatheads (Palace et al., 2002).
- After exposure to bisphenol A VTG levels increased in fathead minnows resulting in glomerular epithelial cell hyperplasia, hyaline droplets in glomeruli, glomerular mesangial membrane thickening, intravascular proteinaceous fluid, tubular dilation, and dilation of Bowman’s spaces (Mihaich et al., 2012).
- Fathead minnow embryos exposed to EE2 exhibited increased whole body VTG levels and tubular degeneration and dilation and glomerulonephritis/glomerulosclerosis was observable after 16 weeks (Länge et al., 2001).
- In male fathead minnows exposed to E2 and an estrogenic PFAS, FC-10 diol, for 21 days plasma VTG was significantly increased. Neuropathy in the kidneys of diol-exposed fish was observed, specifically tubule dilation, tubule protein, enlarged glomeruli, glomerular protein, and thickened basement membranes. Additionally, interstitial and intravascular proteinaceous fluid was significantly elevated (Ankley et al. in prep).

Uncertainties and inconsistencies:
Original text - unknown contribution
None that the author of this entry is aware of.
Added by C. Baettig on June 24, 2024
Although the accumulation of hyalin material/lipoprotein within the kidneys has been confirmed to be partially caused by accumulated VTG, some of the accumulated proteins do not respond to VTG antibody (e.g., Folmar et al., 2001). Because male fish will also express other estrogen inducible proteins such as vitelline envelope and zona radiata some renal pathology could be caused by these related proteins rather than VTG (Johan Hyllner et al., 1994; Oppen‐Berntsen et al., 1994).
Proliferative kidney disease (PKD) in fish caused by the parasite Tetracapsuloides bryosalmonae results in significant kidney pathology. However, when PKD infection took place under simultaneous exposure to EE2, kidney pathology was less pronounced despite the fact that hepatic vtg was elevated in fish exposed to the estrogen (Bailey et al., 2019; Rehberger et al., 2020).

Quantitative understanding:
Published studies include 17beta-estradiol and 17alpha-ethinylestradiol as known modulators of this relationship in fish. Model fish species (eg fathead minnow) have been used to study this biological effect and while there are no quantitative extrapolation models published to date, empirical data suggests renal pathology occurs in juvenile or male fish when plasma VTG levels are >1000-fold above baseline for a period of several weeks.

Taxonomic applicability:
Original text - unknown contribution
Publish studies specifically relate to fish, although it is plausible that the same response may occur in the aquatic life-stages of amphibians.
Added by C. Baettig on June 24, 2024
Taxonomic applicability: Oviparous vertebrates that synthesize yolk precursor proteins and have functional kidneys.
Life stage: This KER is applicable to all life stages following the differentiation of the liver and kidney.
Sex: This KER is applicable to both sexes.

References:
Herman, R.L., Kincaid, H.L. (1988) Pathological effects of orally administered 17beta-estradiol to rainbow trout. Aquaculture 72:165–172
Länge, R., Hutchinson, T.H., Croudace, C.P., Siegmund, F., Schweinfurth, H., Hampe, P., Panter, G.H., Sumpter, J.P. (2001) Effects of the synthetic estrogen 17 alpha-ethinylestradiol on the life-cycle of the fathead minnow (Pimephales promelas). Environ Toxicol Chem 20:1216-1227
- Bailey, C., von Siebenthal, E. W., Rehberger, K., & Segner, H. (2019). Transcriptomic analysis of the impacts of ethinylestradiol (EE2) and its consequences for proliferative kidney disease outcome in rainbow trout (Oncorhynchus mykiss). Comparative Biochemistry and Physiology Part C: Toxicology & Pharmacology, 222, 31-48. https://doi.org/https://doi.org/10.1016/j.cbpc.2019.04.009
- Folmar, L. C., Gardner, G. R., Schreibman, M. P., Magliulo-Cepriano, L., Mills, L. J., Zaroogian, G., Gutjahr-Gobell, R., Haebler, R., Horowitz, D. B., & Denslow, N. D. (2001). Vitellogenin-induced pathology in male summer flounder (Paralichthys dentatus). Aquatic Toxicology, 51(4), 431-441.
- Hahlbeck, E., Katsiadaki, I., Mayer, I., Adolfsson-Erici, M., James, J., & Bengtsson, B.-E. (2004). The juvenile three-spined stickleback (Gasterosteus aculeatus L.) as a model organism for endocrine disruption II—kidney hypertrophy, vitellogenin and spiggin induction. Aquatic Toxicology, 70(4), 311-326.
- Herman, R. L., & Kincaid, H. L. (1988). Pathological effects of orally administered estradiol to rainbow trout. Aquaculture, 72(1-2), 165-172.
- Johan Hyllner, S., Silvers, C., & Haux, C. (1994). Formation of the vitelline envelope precedes the active uptake of vitellogenin during oocyte development in the rainbow trout, Oncorhynchus mykiss. Molecular Reproduction and Development, 39(2), 166-175.
- Länge, R., Hutchinson, T. H., Croudace, C. P., Siegmund, F., Schweinfurth, H., Hampe, P., Panter, G. H., & Sumpter, J. P. (2001). Effects of the synthetic estrogen 17α‐ethinylestradiol on the life‐cycle of the fathead minnow (Pimephales promelas). Environmental Toxicology and Chemistry: An International Journal, 20(6), 1216-1227.
- Mihaich, E., Rhodes, J., Wolf, J., van der Hoeven, N., Dietrich, D., Hall, A. T., Caspers, N., Ortego, L., Staples, C., & Dimond, S. (2012). Adult fathead minnow, Pimephales promelas, partial life‐cycle reproductive and gonadal histopathology study with bisphenol A. Environmental toxicology and chemistry, 31(11), 2525-2535.
- Oppen‐Berntsen, D., Olsen, S., Rong, C., Taranger, G., Swanson, P., & Walther, B. (1994). Plasma levels of eggshell zr‐proteins, estradiol‐17β, and gonadotropins during an annual reproductive cycle of Atlantic salmon (Salmo salar). Journal of Experimental Zoology, 268(1), 59-70.
- Palace, V. P., Evans, R. E., Wautier, K., Baron, C., Vandenbyllardt, L., Vandersteen, W., & Kidd, K. (2002). Induction of vitellogenin and histological effects in wild fathead minnows from a lake experimentally treated with the synthetic estrogen, ethynylestradiol. Water Quality Research Journal, 37(3), 637-650.
- Rehberger, K., Wernicke von Siebenthal, E., Bailey, C., Bregy, P., Fasel, M., Herzog, E. L., Neumann, S., Schmidt-Posthaus, H., & Segner, H. (2020). Long-term exposure to low 17α-ethinylestradiol (EE2) concentrations disrupts both the reproductive and the immune system of juvenile rainbow trout, Oncorhynchus mykiss. Environment International, 142, 105836. https://doi.org/https://doi.org/10.1016/j.envint.2020.105836
- Zha, J., Sun, L., Zhou, Y., Spear, P. A., Ma, M., & Wang, Z. (2008). Assessment of 17α-ethinylestradiol effects and underlying mechanisms in a continuous, multigeneration exposure of the Chinese rare minnow (Gobiocypris rarus). Toxicology and applied pharmacology, 226(3), 298-308.
- Zha, J., Wang, Z., Wang, N., & Ingersoll, C. (2007). Histological alternation and vitellogenin induction in adult rare minnow (Gobiocypris rarus) after exposure to ethynylestradiol and nonylphenol. Chemosphere, 66(3), 488-495.